RHEA:63780: 1-hexadecanoyl-2-(5Z,8Z,11Z,14Z-eicosatetraenoyl)-sn-glycero-3-phosphocholine + a 1-O-(1Z-alkenyl)-sn-glycero-3-phosphoethanolamine = 1-O-(1Z)-alkenyl-2-(5Z,8Z,11Z,14Z)-eicosatetraenoyl-sn-glycero-3-phosphoethanolamine + 1-hexadecanoyl-sn-glycero-3-phosphocholine

Participants:
- 1-hexadecanoyl-2-(5Z,8Z,11Z,14Z-eicosatetraenoyl)-sn-glycero-3-phosphocholine [1-palmitoyl-2-arachidonoyl-sn-glycero-3-phosphocholine]: CHEBI:73003; formula C44H80NO8P, charge 0; SMILES CCCCC/C=C\C/C=C\C/C=C\C/C=C\CCCC(=O)O[C@H](COC(=O)CCCCCCCCCCCCCCC)COP(=O)([O-])OCC[N+](C)(C)C
- a 1-O-(1Z-alkenyl)-sn-glycero-3-phosphoethanolamine [1-(Z)-alk-1-enyl-sn-glycero-3-phosphoethanolamine zwitterion]: CHEBI:77288; formula C7H15NO6PR, charge 0; SMILES */C=C\OC[C@@H](O)COP(=O)([O-])OCC[NH3+]
- 1-O-(1Z)-alkenyl-2-(5Z,8Z,11Z,14Z)-eicosatetraenoyl-sn-glycero-3-phosphoethanolamine [1-(Z)-alk-1-enyl-2-arachidonoyl-sn-glycero-3-phosphoethanolamine zwitterion]: CHEBI:77295; formula C27H45NO7PR, charge 0; SMILES */C=C\OC[C@H](COP(=O)([O-])OCC[NH3+])OC(=O)CCC/C=C\C/C=C\C/C=C\C/C=C\CCCCC
- 1-hexadecanoyl-sn-glycero-3-phosphocholine: CHEBI:72998; formula C24H50NO7P, charge 0; SMILES CCCCCCCCCCCCCCCC(=O)OC[C@@H](O)COP(=O)([O-])OCC[N+](C)(C)C
Reaction SMILES (left to right): CCCCC/C=C\C/C=C\C/C=C\C/C=C\CCCC(=O)O[C@H](COC(=O)CCCCCCCCCCCCCCC)COP(=O)([O-])OCC[N+](C)(C)C.*/C=C\OC[C@@H](O)COP(=O)([O-])OCC[NH3+]>>*/C=C\OC[C@H](COP(=O)([O-])OCC[NH3+])OC(=O)CCC/C=C\C/C=C\C/C=C\C/C=C\CCCCC.CCCCCCCCCCCCCCCC(=O)OC[C@@H](O)COP(=O)([O-])OCC[N+](C)(C)C
Status: approved, chemically balanced.

Enzymes curated in Swiss-Prot (2 proteins, 2 organisms):
- Homo sapiens (Human): PLA2G4C, Cytosolic phospholipase A2 gamma (Q9UP65; physiological direction left-to-right; experimental; PMID:15944408)
- Mus musculus (Mouse): Pla2g4c, Cytosolic phospholipase A2 gamma (Q64GA5; physiological direction left-to-right; by similarity)

Literature: PMID:15944408
